ITK: innate immunity interactions
Curated in InnateDB. Organism: Homo sapiens.

EP300 interacts with ITK (physical association; ITK dna). chromatin immunoprecipitation assays, T cell, T-lymphocyte cell line, PMID 15286281
IKBKG interacts with ITK (physical association). protein array, PMID 20098747
LCP2 physically interacts with ITK (physical interaction). gst pull down, PMID 15388330; unspecified method, PMID 10556826; pull down, PMID 10636929; enzymatic study, PMID 12190313